MNXR201850: reaction in the MetaNetX namespace

Reaction: S-adenosyl-L-homocysteine (MNXM1102167) + 4',8-dihydroxy-7-methoxyflavone (MNXM1377949) = S-adenosyl-L-methionine (MNXM1363767) + 4',7,8-trihydroxyflavone (MNXM148681)
Mass and charge balanced.
Compounds:
- S-adenosyl-L-homocysteine (MNXM1102167; chebi:57856), C14H20N6O5S, charge 0, SMILES NC1=NC=NC2=C1N=CN2[C@@H]1O[C@H](CSCC[C@H]([NH3+])C(=O)[O-])[C@@H](O)[C@H]1O
- 4',8-dihydroxy-7-methoxyflavone (MNXM1377949; chebi:192764), C16H12O5, charge 0, SMILES COC1=C(O)C2=C(C=C1)C(=O)C=C(C1=CC=C(O)C=C1)O2
- S-adenosyl-L-methionine (MNXM1363767; chebi:59789), C15H23N6O5S, charge 1, SMILES C[S+](CC[C@H]([NH3+])C(=O)[O-])C[C@H]1O[C@@H](N2C=NC3=C2N=CN=C3N)[C@H](O)[C@@H]1O
- 4',7,8-trihydroxyflavone (MNXM148681; chebi:192709), C15H9O5, charge -1, SMILES O=C1C=C(C2=CC=C(O)C=C2)OC2=C1C=CC([O-])=C2O

The same reaction in each source database:
- Rhea 73127: 4',7,8-trihydroxyflavone + S-adenosyl-L-methionine = 4',8-dihydroxy-7-methoxyflavone + S-adenosyl-L-homocysteine
